Type: complex
Organism: Homo sapiens

Targets:
1. [this complex] up-regulates Phospholipid_translocation (phenotype) (indirect). PMID 30509129

Regulator: ATP8B4-CDC50B P4-ATPase complex
Identifier: SIGNOR-C676
Members: ATP8B4, TMEM30B